STAB1: pathway-derived functional interactions
Reactome functional interaction network. Organism: Homo sapiens.

STAB1 is functionally linked, without direction, to [same complex, shared input] APOB, SPARC.